OR1A2 (Homo sapiens): relations recorded in Comparative Toxicogenomics Database
Pathway Commons computed the links between genes from records about chemicals. Many just mean that two genes share a chemical or a treatment in the cited papers.

OR1A2 is affected by Arsenic [PMID 25304211]; CGP 52608 [PMID 28238834]; Resveratrol [PMID 23557933]; benzo[a]pyrene [PMID 27901495]; citronellal [PMID 25513961]; citronellol; crocidolite asbestos [PMID 17331233].
OR1A2 is in a complex with RORA.